Curated chemical-gene interactions, Comparative Toxicogenomics Database (part 2 of 7)
Organism: Mus musculus

- pterostilbene inhibits the reaction [the compound results in increased expression of CCND1 mRNA] (PMID 20681671)
- pterostilbene inhibits the reaction [the compound results in increased expression of CCND1 protein] (PMID 20681671)
- [titanium dioxide co-treated with the compound co-treated with Dextran Sulfate] results in decreased expression of CCR2 mRNA (PMID 29950665)
- [titanium dioxide co-treated with the compound co-treated with Dextran Sulfate] results in decreased expression of CCR4 mRNA (PMID 29950665)
- [titanium dioxide co-treated with the compound co-treated with Dextran Sulfate] results in decreased expression of CCR5 mRNA (PMID 29950665)
- [titanium dioxide co-treated with the compound co-treated with Dextran Sulfate] results in decreased expression of CCR8 mRNA (PMID 29950665)
- [titanium dioxide co-treated with the compound co-treated with Dextran Sulfate] results in decreased expression of CCRL2 mRNA (PMID 29950665)
- [titanium dioxide co-treated with the compound co-treated with Dextran Sulfate] results in decreased expression of CD180 mRNA (PMID 29950665)
- [titanium dioxide co-treated with the compound co-treated with Dextran Sulfate] results in decreased expression of CD200 mRNA (PMID 29950665)
- [titanium dioxide co-treated with the compound co-treated with Dextran Sulfate] results in decreased expression of CD247 mRNA (PMID 29950665)
- [titanium dioxide co-treated with the compound co-treated with Dextran Sulfate] results in decreased expression of CD274 mRNA (PMID 29950665)
- [titanium dioxide co-treated with the compound co-treated with Dextran Sulfate] results in decreased expression of CD28 mRNA (PMID 29950665)
- [titanium dioxide co-treated with the compound co-treated with Dextran Sulfate] results in decreased expression of CD4 mRNA (PMID 29950665)
- [titanium dioxide co-treated with the compound co-treated with Dextran Sulfate] results in decreased expression of CD55 mRNA (PMID 29950665)
- [titanium dioxide co-treated with the compound co-treated with Dextran Sulfate] results in decreased expression of CD55B mRNA (PMID 29950665)
- [titanium dioxide co-treated with the compound co-treated with Dextran Sulfate] results in decreased expression of CD86 mRNA (PMID 29950665)
- [titanium dioxide co-treated with the compound co-treated with Dextran Sulfate] results in increased expression of CDA mRNA (PMID 29950665)
- [the compound co-treated with Dextran Sulfate] results in decreased expression of CDH1 protein (PMID 34273909)
- pterostilbene inhibits the reaction [the compound results in decreased expression of CDH1 protein] (PMID 20681671)
- [titanium dioxide co-treated with the compound co-treated with Dextran Sulfate] results in increased expression of CDH1 mRNA (PMID 29950665)
- [the compound co-treated with Dextran Sulfate] results in increased expression of CDH2 protein (PMID 34273909)
- [titanium dioxide co-treated with the compound co-treated with Dextran Sulfate] results in decreased expression of CDH5 mRNA (PMID 29950665)
- [titanium dioxide co-treated with the compound co-treated with Dextran Sulfate] results in decreased expression of CDKN1C mRNA (PMID 29950665)
- [titanium dioxide co-treated with the compound co-treated with Dextran Sulfate] results in decreased expression of CEL mRNA (PMID 29950665)
- [titanium dioxide co-treated with the compound co-treated with Dextran Sulfate] results in increased expression of CES1D mRNA (PMID 29950665)
- [titanium dioxide co-treated with the compound co-treated with Dextran Sulfate] results in increased expression of CES1E mRNA (PMID 29950665)
- [titanium dioxide co-treated with the compound co-treated with Dextran Sulfate] results in increased expression of CES2A mRNA (PMID 29950665)
- [titanium dioxide co-treated with the compound co-treated with Dextran Sulfate] results in increased expression of CES2C mRNA (PMID 29950665)
- [titanium dioxide co-treated with the compound co-treated with Dextran Sulfate] results in increased expression of CES2E mRNA (PMID 29950665)
- [titanium dioxide co-treated with the compound co-treated with Dextran Sulfate] results in decreased expression of CES2G mRNA (PMID 29950665)
- [titanium dioxide co-treated with the compound co-treated with Dextran Sulfate] results in decreased expression of CFH mRNA (PMID 29950665)
- Aspirin inhibits the reaction [[the compound co-treated with Dextran Sulfate] results in increased expression of CFLAR protein] (PMID 25449198)
- [the compound co-treated with Dextran Sulfate] results in increased expression of CFLAR protein (PMID 25449198)
- Camptothecin inhibits the reaction [[the compound co-treated with Dextran Sulfate] results in increased expression of CFLAR protein] (PMID 25449198)
- Plant Extracts inhibits the reaction [[the compound co-treated with Dextran Sulfate] results in increased expression of CFLAR protein] (PMID 25449198)
- [titanium dioxide co-treated with the compound co-treated with Dextran Sulfate] results in increased expression of CFTR mRNA (PMID 29950665)
- [the compound co-treated with Dextran Sulfate] results in increased expression of CHIL3 mRNA (PMID 25026504)
- isoliquiritigenin inhibits the reaction [[the compound co-treated with Dextran Sulfate] results in increased expression of CHIL3 mRNA] (PMID 25026504)
- [titanium dioxide co-treated with the compound co-treated with Dextran Sulfate] results in increased expression of CHN2 mRNA (PMID 29950665)
- [titanium dioxide co-treated with the compound co-treated with Dextran Sulfate] results in increased expression of CHRM4 mRNA (PMID 29950665)
- [titanium dioxide co-treated with the compound co-treated with Dextran Sulfate] results in decreased expression of CHRNA2 mRNA (PMID 29950665)
- [titanium dioxide co-treated with the compound co-treated with Dextran Sulfate] results in decreased expression of CHRNA7 mRNA (PMID 29950665)
- [titanium dioxide co-treated with the compound co-treated with Dextran Sulfate] results in increased expression of CHRNB3 mRNA (PMID 29950665)
- [titanium dioxide co-treated with the compound co-treated with Dextran Sulfate] results in decreased expression of CHRNE mRNA (PMID 29950665)
- [titanium dioxide co-treated with the compound co-treated with Dextran Sulfate] results in decreased expression of CHST11 mRNA (PMID 29950665)
- [titanium dioxide co-treated with the compound co-treated with Dextran Sulfate] results in increased expression of CLCA1 mRNA (PMID 29950665)
- [titanium dioxide co-treated with the compound co-treated with Dextran Sulfate] results in increased expression of CLCN2 mRNA (PMID 29950665)
- [titanium dioxide co-treated with the compound co-treated with Dextran Sulfate] results in increased expression of CLCN3 mRNA (PMID 29950665)
- [titanium dioxide co-treated with the compound co-treated with Dextran Sulfate] results in decreased expression of CLDN11 mRNA (PMID 29950665)
- [titanium dioxide co-treated with the compound co-treated with Dextran Sulfate] results in decreased expression of CMA1 mRNA (PMID 29950665)
- [titanium dioxide co-treated with the compound co-treated with Dextran Sulfate] results in increased expression of CMAS mRNA (PMID 29950665)
- [titanium dioxide co-treated with the compound co-treated with Dextran Sulfate] results in decreased expression of CNGA4 mRNA (PMID 29950665)
- CNR2 protein affects the susceptibility to [the compound co-treated with Dextran Sulfate] (PMID 32942172)
- [titanium dioxide co-treated with the compound co-treated with Dextran Sulfate] results in increased expression of CNR2 mRNA (PMID 29950665)
- [titanium dioxide co-treated with the compound co-treated with Dextran Sulfate] results in decreased expression of CNTFR mRNA (PMID 29950665)
- [titanium dioxide co-treated with the compound co-treated with Dextran Sulfate] results in decreased expression of CNTN1 mRNA (PMID 29950665)
- [titanium dioxide co-treated with the compound co-treated with Dextran Sulfate] results in decreased expression of COL11A1 mRNA (PMID 29950665)
- [titanium dioxide co-treated with the compound co-treated with Dextran Sulfate] results in decreased expression of COL14A1 mRNA (PMID 29950665)
- [titanium dioxide co-treated with the compound co-treated with Dextran Sulfate] results in decreased expression of COL18A1 mRNA (PMID 29950665)
- [titanium dioxide co-treated with the compound co-treated with Dextran Sulfate] results in decreased expression of COL1A1 mRNA (PMID 29950665)
- [titanium dioxide co-treated with the compound co-treated with Dextran Sulfate] results in decreased expression of COL23A1 mRNA (PMID 29950665)
- [titanium dioxide co-treated with the compound co-treated with Dextran Sulfate] results in decreased expression of COL28A1 mRNA (PMID 29950665)
- [titanium dioxide co-treated with the compound co-treated with Dextran Sulfate] results in decreased expression of COL4A1 mRNA (PMID 29950665)
- [titanium dioxide co-treated with the compound co-treated with Dextran Sulfate] results in decreased expression of COL4A2 mRNA (PMID 29950665)
- [titanium dioxide co-treated with the compound co-treated with Dextran Sulfate] results in decreased expression of COL5A1 mRNA (PMID 29950665)
- [titanium dioxide co-treated with the compound co-treated with Dextran Sulfate] results in decreased expression of COL5A2 mRNA (PMID 29950665)
- [titanium dioxide co-treated with the compound co-treated with Dextran Sulfate] results in decreased expression of COL8A1 mRNA (PMID 29950665)
- [titanium dioxide co-treated with the compound co-treated with Dextran Sulfate] results in decreased expression of CP mRNA (PMID 29950665)
- [titanium dioxide co-treated with the compound co-treated with Dextran Sulfate] results in decreased expression of CPA1 mRNA (PMID 29950665)
- [titanium dioxide co-treated with the compound co-treated with Dextran Sulfate] results in increased expression of CPB2 mRNA (PMID 29950665)
- [titanium dioxide co-treated with the compound co-treated with Dextran Sulfate] results in increased expression of CRHR1 mRNA (PMID 29950665)
- [titanium dioxide co-treated with the compound co-treated with Dextran Sulfate] results in decreased expression of CRHR2 mRNA (PMID 29950665)
- [titanium dioxide co-treated with the compound co-treated with Dextran Sulfate] results in decreased expression of CRTAP mRNA (PMID 29950665)
- [titanium dioxide co-treated with the compound co-treated with Dextran Sulfate] results in decreased expression of CSF1 mRNA (PMID 29950665)
- [titanium dioxide co-treated with the compound co-treated with Dextran Sulfate] results in decreased expression of CSF2 mRNA (PMID 29950665)
- [titanium dioxide co-treated with the compound co-treated with Dextran Sulfate] results in decreased expression of CSF2RB2 mRNA (PMID 29950665)
- [titanium dioxide co-treated with the compound co-treated with Dextran Sulfate] results in increased expression of CSF3R mRNA (PMID 29950665)
- celastrol inhibits the reaction [[Dextran Sulfate co-treated with the compound] results in increased expression of CTNNB1 protein] (PMID 31715269)
- [Dextran Sulfate co-treated with the compound] results in increased expression of CTNNB1 protein (PMID 31715269)
- [titanium dioxide co-treated with the compound co-treated with Dextran Sulfate] results in decreased expression of CTSK mRNA (PMID 29950665)
- [titanium dioxide co-treated with the compound co-treated with Dextran Sulfate] results in decreased expression of CTSL mRNA (PMID 29950665)
- [titanium dioxide co-treated with the compound co-treated with Dextran Sulfate] results in increased expression of CUBN mRNA (PMID 29950665)
- [titanium dioxide co-treated with the compound co-treated with Dextran Sulfate] results in increased expression of CX3CR1 mRNA (PMID 29950665)
- [titanium dioxide co-treated with the compound co-treated with Dextran Sulfate] results in increased expression of CXADR mRNA (PMID 29950665)
- [the compound co-treated with Dextran Sulfate] results in increased expression of CXCL1 protein (PMID 34273909)
- [titanium dioxide co-treated with the compound co-treated with Dextran Sulfate] results in decreased expression of CXCL1 mRNA (PMID 29950665)
- [the compound co-treated with Dextran Sulfate] results in decreased expression of CXCL10 mRNA (PMID 25026504)
- isoliquiritigenin inhibits the reaction [[the compound co-treated with Dextran Sulfate] results in decreased expression of CXCL10 mRNA] (PMID 25026504)
- [titanium dioxide co-treated with the compound co-treated with Dextran Sulfate] results in decreased expression of CXCL14 mRNA (PMID 29950665)
- [titanium dioxide co-treated with the compound co-treated with Dextran Sulfate] results in decreased expression of CXCL5 mRNA (PMID 29950665)
- [titanium dioxide co-treated with the compound co-treated with Dextran Sulfate] results in decreased expression of CXCR2 mRNA (PMID 29950665)
- [titanium dioxide co-treated with the compound co-treated with Dextran Sulfate] results in decreased expression of CYFIP1 mRNA (PMID 29950665)
- [titanium dioxide co-treated with the compound co-treated with Dextran Sulfate] results in decreased expression of CYFIP2 mRNA (PMID 29950665)
- [titanium dioxide co-treated with the compound co-treated with Dextran Sulfate] results in increased expression of CYP21A1 mRNA (PMID 29950665)
- [titanium dioxide co-treated with the compound co-treated with Dextran Sulfate] results in increased expression of CYP27B1 mRNA (PMID 29950665)
- [titanium dioxide co-treated with the compound co-treated with Dextran Sulfate] results in decreased expression of CYP2B10 mRNA (PMID 29950665)
- [titanium dioxide co-treated with the compound co-treated with Dextran Sulfate] results in increased expression of CYP2B13 mRNA (PMID 29950665)
- [titanium dioxide co-treated with the compound co-treated with Dextran Sulfate] results in decreased expression of CYP2C23 mRNA (PMID 29950665)
- [titanium dioxide co-treated with the compound co-treated with Dextran Sulfate] results in increased expression of CYP2C29 mRNA (PMID 29950665)
- [titanium dioxide co-treated with the compound co-treated with Dextran Sulfate] results in increased expression of CYP2C38 mRNA (PMID 29950665)
- [titanium dioxide co-treated with the compound co-treated with Dextran Sulfate] results in increased expression of CYP2C40 mRNA (PMID 29950665)
- [titanium dioxide co-treated with the compound co-treated with Dextran Sulfate] results in increased expression of CYP2C50 mRNA (PMID 29950665)
- [titanium dioxide co-treated with the compound co-treated with Dextran Sulfate] results in increased expression of CYP2C55 mRNA (PMID 29950665)
- [titanium dioxide co-treated with the compound co-treated with Dextran Sulfate] results in increased expression of CYP2C65 mRNA (PMID 29950665)
- [titanium dioxide co-treated with the compound co-treated with Dextran Sulfate] results in increased expression of CYP2C66 mRNA (PMID 29950665)
- [titanium dioxide co-treated with the compound co-treated with Dextran Sulfate] results in increased expression of CYP2C67 mRNA (PMID 29950665)
- [titanium dioxide co-treated with the compound co-treated with Dextran Sulfate] results in increased expression of CYP2C68 mRNA (PMID 29950665)
- [titanium dioxide co-treated with the compound co-treated with Dextran Sulfate] results in increased expression of CYP2C69 mRNA (PMID 29950665)
- [titanium dioxide co-treated with the compound co-treated with Dextran Sulfate] results in increased expression of CYP2D10 mRNA (PMID 29950665)
- [titanium dioxide co-treated with the compound co-treated with Dextran Sulfate] results in increased expression of CYP2D11 mRNA (PMID 29950665)
- [titanium dioxide co-treated with the compound co-treated with Dextran Sulfate] results in increased expression of CYP2D12 mRNA (PMID 29950665)
- [titanium dioxide co-treated with the compound co-treated with Dextran Sulfate] results in increased expression of CYP2D26 mRNA (PMID 29950665)
- [titanium dioxide co-treated with the compound co-treated with Dextran Sulfate] results in increased expression of CYP2D9 mRNA (PMID 29950665)
- [titanium dioxide co-treated with the compound co-treated with Dextran Sulfate] results in increased expression of CYP2J13 mRNA (PMID 29950665)
- [titanium dioxide co-treated with the compound co-treated with Dextran Sulfate] results in increased expression of CYP2J6 mRNA (PMID 29950665)
- [titanium dioxide co-treated with the compound co-treated with Dextran Sulfate] results in increased expression of CYP2J8 mRNA (PMID 29950665)
- [titanium dioxide co-treated with the compound co-treated with Dextran Sulfate] results in increased expression of CYP2J9 mRNA (PMID 29950665)
- [titanium dioxide co-treated with the compound co-treated with Dextran Sulfate] results in increased expression of CYP2R1 mRNA (PMID 29950665)
- [titanium dioxide co-treated with the compound co-treated with Dextran Sulfate] results in increased expression of CYP2S1 mRNA (PMID 29950665)
- [titanium dioxide co-treated with the compound co-treated with Dextran Sulfate] results in increased expression of CYP3A11 mRNA (PMID 29950665)
- [titanium dioxide co-treated with the compound co-treated with Dextran Sulfate] results in increased expression of CYP3A13 mRNA (PMID 29950665)
- [titanium dioxide co-treated with the compound co-treated with Dextran Sulfate] results in increased expression of CYP3A16 mRNA (PMID 29950665)
- [titanium dioxide co-treated with the compound co-treated with Dextran Sulfate] results in increased expression of CYP4A10 mRNA (PMID 29950665)
- [titanium dioxide co-treated with the compound co-treated with Dextran Sulfate] results in increased expression of CYP4A14 mRNA (PMID 29950665)
- [titanium dioxide co-treated with the compound co-treated with Dextran Sulfate] results in increased expression of CYP4B1 mRNA (PMID 29950665)
- [titanium dioxide co-treated with the compound co-treated with Dextran Sulfate] results in increased expression of CYP4F13 mRNA (PMID 29950665)
- [titanium dioxide co-treated with the compound co-treated with Dextran Sulfate] results in increased expression of CYP4F14 mRNA (PMID 29950665)
- [titanium dioxide co-treated with the compound co-treated with Dextran Sulfate] results in increased expression of CYP4F17 mRNA (PMID 29950665)
- [titanium dioxide co-treated with the compound co-treated with Dextran Sulfate] results in decreased expression of CYP4F39 mRNA (PMID 29950665)
- [titanium dioxide co-treated with the compound co-treated with Dextran Sulfate] results in increased expression of CYP4F40 mRNA (PMID 29950665)
- [titanium dioxide co-treated with the compound co-treated with Dextran Sulfate] results in decreased expression of CYP7B1 mRNA (PMID 29950665)
- [titanium dioxide co-treated with the compound co-treated with Dextran Sulfate] results in decreased expression of DCN mRNA (PMID 29950665)
- [titanium dioxide co-treated with the compound co-treated with Dextran Sulfate] results in decreased expression of DDR2 mRNA (PMID 29950665)
- [titanium dioxide co-treated with the compound co-treated with Dextran Sulfate] results in decreased expression of DGKB mRNA (PMID 29950665)
- [titanium dioxide co-treated with the compound co-treated with Dextran Sulfate] results in increased expression of DGKI mRNA (PMID 29950665)
- celastrol inhibits the reaction [[Dextran Sulfate co-treated with the compound] results in increased expression of DKK2 mRNA] (PMID 31715269)
- [Dextran Sulfate co-treated with the compound] results in increased expression of DKK2 mRNA (PMID 31715269)
- [titanium dioxide co-treated with the compound co-treated with Dextran Sulfate] results in decreased expression of DLK1 mRNA (PMID 29950665)
- [titanium dioxide co-treated with the compound co-treated with Dextran Sulfate] results in decreased expression of DNM1 mRNA (PMID 29950665)
- [titanium dioxide co-treated with the compound co-treated with Dextran Sulfate] results in decreased expression of DNM3 mRNA (PMID 29950665)
- [titanium dioxide co-treated with the compound co-treated with Dextran Sulfate] results in decreased expression of DOK2 mRNA (PMID 29950665)
- [titanium dioxide co-treated with the compound co-treated with Dextran Sulfate] results in decreased expression of DPEP2 mRNA (PMID 29950665)
- [titanium dioxide co-treated with the compound co-treated with Dextran Sulfate] results in increased expression of DPYD mRNA (PMID 29950665)
- [titanium dioxide co-treated with the compound co-treated with Dextran Sulfate] results in increased expression of DRD4 mRNA (PMID 29950665)
- [titanium dioxide co-treated with the compound co-treated with Dextran Sulfate] results in increased expression of DRD5 mRNA (PMID 29950665)
- [titanium dioxide co-treated with the compound co-treated with Dextran Sulfate] results in decreased expression of DTX1 mRNA (PMID 29950665)
- DUSP1 protein affects the susceptibility to [the compound co-treated with Dextran Sulfate] (PMID 30844440)
- [titanium dioxide co-treated with the compound co-treated with Dextran Sulfate] results in increased expression of ECI1 mRNA (PMID 29950665)
- [titanium dioxide co-treated with the compound co-treated with Dextran Sulfate] results in decreased expression of EDA mRNA (PMID 29950665)
- [titanium dioxide co-treated with the compound co-treated with Dextran Sulfate] results in decreased expression of EDA2R mRNA (PMID 29950665)
- [titanium dioxide co-treated with the compound co-treated with Dextran Sulfate] results in decreased expression of EDN1 mRNA (PMID 29950665)
- [titanium dioxide co-treated with the compound co-treated with Dextran Sulfate] results in increased expression of EDN2 mRNA (PMID 29950665)
- [titanium dioxide co-treated with the compound co-treated with Dextran Sulfate] results in decreased expression of EDNRA mRNA (PMID 29950665)
- [titanium dioxide co-treated with the compound co-treated with Dextran Sulfate] results in decreased expression of EFEMP2 mRNA (PMID 29950665)
- [titanium dioxide co-treated with the compound co-treated with Dextran Sulfate] results in increased expression of EHHADH mRNA (PMID 29950665)
- [titanium dioxide co-treated with the compound co-treated with Dextran Sulfate] results in decreased expression of ELANE mRNA (PMID 29950665)
- [titanium dioxide co-treated with the compound co-treated with Dextran Sulfate] results in decreased expression of ELMO2 mRNA (PMID 29950665)
- [titanium dioxide co-treated with the compound co-treated with Dextran Sulfate] results in decreased expression of EP300 mRNA (PMID 29950665)
- [titanium dioxide co-treated with the compound co-treated with Dextran Sulfate] results in increased expression of ERBB2 mRNA (PMID 29950665)
- [titanium dioxide co-treated with the compound co-treated with Dextran Sulfate] results in increased expression of ERBB3 mRNA (PMID 29950665)
- [titanium dioxide co-treated with the compound co-treated with Dextran Sulfate] results in decreased expression of ERBB4 mRNA (PMID 29950665)
- [titanium dioxide co-treated with the compound co-treated with Dextran Sulfate] results in decreased expression of ESAM mRNA (PMID 29950665)
- [titanium dioxide co-treated with the compound co-treated with Dextran Sulfate] results in decreased expression of ESR1 mRNA (PMID 29950665)
- [titanium dioxide co-treated with the compound co-treated with Dextran Sulfate] results in decreased expression of EVL mRNA (PMID 29950665)
- [titanium dioxide co-treated with the compound co-treated with Dextran Sulfate] results in decreased expression of F10 mRNA (PMID 29950665)
- [titanium dioxide co-treated with the compound co-treated with Dextran Sulfate] results in decreased expression of F13A1 mRNA (PMID 29950665)
- [titanium dioxide co-treated with the compound co-treated with Dextran Sulfate] results in decreased expression of F2R mRNA (PMID 29950665)
- [titanium dioxide co-treated with the compound co-treated with Dextran Sulfate] results in increased expression of F2RL1 mRNA (PMID 29950665)
- [titanium dioxide co-treated with the compound co-treated with Dextran Sulfate] results in decreased expression of F5 mRNA (PMID 29950665)
- [titanium dioxide co-treated with the compound co-treated with Dextran Sulfate] results in increased expression of FABP6 mRNA (PMID 29950665)
- Acetylcysteine inhibits the reaction [the compound results in increased expression of FASLG protein] (PMID 20431929)
- [titanium dioxide co-treated with the compound co-treated with Dextran Sulfate] results in decreased expression of FBLN2 mRNA (PMID 29950665)
- [titanium dioxide co-treated with the compound co-treated with Dextran Sulfate] results in decreased expression of FBLN5 mRNA (PMID 29950665)
- [titanium dioxide co-treated with the compound co-treated with Dextran Sulfate] results in decreased expression of FBN1 mRNA (PMID 29950665)
- [titanium dioxide co-treated with the compound co-treated with Dextran Sulfate] results in decreased expression of FCER1G mRNA (PMID 29950665)
- [titanium dioxide co-treated with the compound co-treated with Dextran Sulfate] results in decreased expression of FCGR1 mRNA (PMID 29950665)
- [titanium dioxide co-treated with the compound co-treated with Dextran Sulfate] results in decreased expression of FCGR2B mRNA (PMID 29950665)
- [titanium dioxide co-treated with the compound co-treated with Dextran Sulfate] results in decreased expression of FCGR3 mRNA (PMID 29950665)
- [titanium dioxide co-treated with the compound co-treated with Dextran Sulfate] results in decreased expression of FCGR4 mRNA (PMID 29950665)
- [titanium dioxide co-treated with the compound co-treated with Dextran Sulfate] results in increased expression of FCSK mRNA (PMID 29950665)
- [titanium dioxide co-treated with the compound co-treated with Dextran Sulfate] results in increased expression of FFAR2 mRNA (PMID 29950665)
- [titanium dioxide co-treated with the compound co-treated with Dextran Sulfate] results in increased expression of FFAR4 mRNA (PMID 29950665)
- [titanium dioxide co-treated with the compound co-treated with Dextran Sulfate] results in decreased expression of FGF18 mRNA (PMID 29950665)
- [titanium dioxide co-treated with the compound co-treated with Dextran Sulfate] results in decreased expression of FGF2 mRNA (PMID 29950665)
- [titanium dioxide co-treated with the compound co-treated with Dextran Sulfate] results in increased expression of FGF23 mRNA (PMID 29950665)
- [titanium dioxide co-treated with the compound co-treated with Dextran Sulfate] results in increased expression of FGF8 mRNA (PMID 29950665)
- [titanium dioxide co-treated with the compound co-treated with Dextran Sulfate] results in increased expression of FGF9 mRNA (PMID 29950665)
- [titanium dioxide co-treated with the compound co-treated with Dextran Sulfate] results in decreased expression of FGFR1 mRNA (PMID 29950665)
- [titanium dioxide co-treated with the compound co-treated with Dextran Sulfate] results in decreased expression of FLT1 mRNA (PMID 29950665)
- [titanium dioxide co-treated with the compound co-treated with Dextran Sulfate] results in decreased expression of FLT4 mRNA (PMID 29950665)
- [titanium dioxide co-treated with the compound co-treated with Dextran Sulfate] results in decreased expression of FMO1 mRNA (PMID 29950665)
- [titanium dioxide co-treated with the compound co-treated with Dextran Sulfate] results in decreased expression of FMOD mRNA (PMID 29950665)
- [titanium dioxide co-treated with the compound co-treated with Dextran Sulfate] results in decreased expression of FN1 mRNA (PMID 29950665)
- FOLR1 gene mutant form results in increased susceptibility to the compound (PMID 15705887)
- [titanium dioxide co-treated with the compound co-treated with Dextran Sulfate] results in increased expression of FOXA2 mRNA (PMID 29950665)
- [titanium dioxide co-treated with the compound co-treated with Dextran Sulfate] results in increased expression of FOXA3 mRNA (PMID 29950665)
- [titanium dioxide co-treated with the compound co-treated with Dextran Sulfate] results in increased expression of FOXO3 mRNA (PMID 29950665)
- [titanium dioxide co-treated with the compound co-treated with Dextran Sulfate] results in decreased expression of FOXO4 mRNA (PMID 29950665)
- [titanium dioxide co-treated with the compound co-treated with Dextran Sulfate] results in increased expression of FPGT mRNA (PMID 29950665)
- [titanium dioxide co-treated with the compound co-treated with Dextran Sulfate] results in decreased expression of FPR1 mRNA (PMID 29950665)
- [titanium dioxide co-treated with the compound co-treated with Dextran Sulfate] results in decreased expression of FPR2 mRNA (PMID 29950665)
- [titanium dioxide co-treated with the compound co-treated with Dextran Sulfate] results in increased expression of FPR3 mRNA (PMID 29950665)
- [titanium dioxide co-treated with the compound co-treated with Dextran Sulfate] affects the expression of FPR-RS6 mRNA (PMID 29950665)
- [titanium dioxide co-treated with the compound co-treated with Dextran Sulfate] results in decreased expression of FSHR mRNA (PMID 29950665)
- [titanium dioxide co-treated with the compound co-treated with Dextran Sulfate] results in decreased expression of FST mRNA (PMID 29950665)
- [titanium dioxide co-treated with the compound co-treated with Dextran Sulfate] results in decreased expression of FSTL3 mRNA (PMID 29950665)
- [the compound co-treated with Dextran Sulfate] results in increased expression of FTH1 protein (PMID 39551424)
- sinpeinine A inhibits the reaction [[the compound co-treated with Dextran Sulfate] results in increased expression of FTH1 protein] (PMID 39551424)
- [titanium dioxide co-treated with the compound co-treated with Dextran Sulfate] results in decreased expression of FXYD1 mRNA (PMID 29950665)
- [titanium dioxide co-treated with the compound co-treated with Dextran Sulfate] results in decreased expression of FXYD3 mRNA (PMID 29950665)
- [titanium dioxide co-treated with the compound co-treated with Dextran Sulfate] results in decreased expression of FXYD4 mRNA (PMID 29950665)

Compound: Azoxymethane (MeSH D001397)
